Pathway figure: Lysophosphatidic Acid Receptor 3 Suppress Neutrophil Extracellular Traps Production and Thrombosis During Sepsis
Paper: Lysophosphatidic Acid Receptor 3 Suppress Neutrophil Extracellular Traps Production and Thrombosis During Sepsis. Shengqiang Pei, et al. Front Immunol. 2022;13:844781. PMC9021375, F8
Text mining of the figure suggests these Homo sapiens genes: LPA, TLR4, CD14, MYD88

Caption: The role of LPA3 protects against the organism by affecting the TLR4 signaling pathway and NETs release. During sepsis, LPA3 deficiency monocytes are stimulated to express more quantities of CD14, which interacts with LPS and activates TLR4 signaling pathway. Activation of the TLR4-MyD88-p65 NFκB signaling pathway controls inflammatory cytokines (IL-6 and IL-8) release, induces excessive NETs, further causes thrombosis and tissue damage. (2S)-OMPT, the agonist of LPA3, inhibits the inflammatory cytokines and NETs formation, reduces tissue damage and septic lethality, to be a therapeutic improvement in sepsis treatment. Illustration created with BioRender. Abbreviations: LPA3, lysophosphatidic acid receptor 3; NETs, neutrophil extracellular traps; LPS, lipopolysaccharide; TLR4, Toll-like receptor 4. (2S)-OMPT; (2S)-1-oleoyl-2-methylglycero-3-phosphothionate.
